Regulated entity: all-trans-retinoic acid
Type: small molecule
Organism: Homo sapiens
Identifier: CHEBI:15367

Curated causal relations that act on it:
ALDH1A1 (Aldehyde dehydrogenase 1A1) up-regulates the quantity of all-trans-retinoic acid (small molecule) by chemical modification.
  Evidence (PMID 21621639; Homo sapiens): All-trans-retinoic acid (atRA) provides essential support to diverse biological systems and physiological processes.  An accrual of biochemical, physiological and genetic data have identified specific functional outcomes for the retinol dehydrogenases, RDH1, RDH10, and DHRS9, as physiological catalysts of the first step in atRA biosynthesis, and for the retinal dehydrogenases RALDH1, RALDH2, and RALDH3, as catalysts of the second and irreversible step.

ALDH1A2 (Retinal dehydrogenase 2) up-regulates the quantity of all-trans-retinoic acid (small molecule) by chemical modification.
  Evidence (PMID 21621639; Homo sapiens): All-trans-retinoic acid (atRA) provides essential support to diverse biological systems and physiological processes.  An accrual of biochemical, physiological and genetic data have identified specific functional outcomes for the retinol dehydrogenases, RDH1, RDH10, and DHRS9, as physiological catalysts of the first step in atRA biosynthesis, and for the retinal dehydrogenases RALDH1, RALDH2, and RALDH3, as catalysts of the second and irreversible step.

ALDH1A3 (Retinaldehyde dehydrogenase 3) up-regulates the quantity of all-trans-retinoic acid (small molecule) by chemical modification.
  Evidence (PMID 21621639; Homo sapiens): All-trans-retinoic acid (atRA) provides essential support to diverse biological systems and physiological processes.  An accrual of biochemical, physiological and genetic data have identified specific functional outcomes for the retinol dehydrogenases, RDH1, RDH10, and DHRS9, as physiological catalysts of the first step in atRA biosynthesis, and for the retinal dehydrogenases RALDH1, RALDH2, and RALDH3, as catalysts of the second and irreversible step.

retinal (small molecule) up-regulates the quantity of all-trans-retinoic acid (small molecule) as its precursor.
  Evidence (PMID 21621639; Homo sapiens): All-trans-retinoic acid (atRA) provides essential support to diverse biological systems and physiological processes.  An accrual of biochemical, physiological and genetic data have identified specific functional outcomes for the retinol dehydrogenases, RDH1, RDH10, and DHRS9, as physiological catalysts of the first step in atRA biosynthesis, and for the retinal dehydrogenases RALDH1, RALDH2, and RALDH3, as catalysts of the second and irreversible step.

RBP2 (Retinol-binding protein 2) up-regulates the quantity of all-trans-retinoic acid (small molecule) by relocalization.
  Evidence (PMID 31963453; Homo sapiens): Either acting on the producing cell (autocrine signaling) or the receiving cell (paracrine signaling), RA is transferred into the nucleus by Cellular retinoic acid-binding protein 2 (CRABP2) [18]. Once inside the nucleus, RA binds to specific nuclear transcription factors named Retinoic acid receptors (RARs)

CYP26A1 (Cytochrome P450 26A1) down-regulates the activity of all-trans-retinoic acid (small molecule) by chemical inhibition.
  Evidence (PMID 9716180; Homo sapiens): The RA-induced CYP26 was shown to be highly specific for the hydroxylation of all-trans-RA and did not recognize the 13-cis and 9-cis isomers. This substrate specificity is promising for finding retinoids that are not recognized by this enzyme and, therefore, could be more effective in growth inhibition of susceptible cancer cells.

CYP26A1 (Cytochrome P450 26A1) down-regulates the quantity of all-trans-retinoic acid (small molecule) by chemical modification.
  Evidence (PMID 31963453; Homo sapiens): Cytochrome P450 (CYP) subfamily 26 of enzymes degrade the excess of RA to avoid detrimental effects [17]. Among the three subtypes (CYP26A1, CYP26B1, and CYP26C1), CYP26A1 is particularly important during embryonic development